Caption: FA metabolism pathway genes regulating the OC. All the genes are listed in Additional file : Table S10. Gene expression values were normalized by Z-score. Asterisks (*) above the heatmap indicate that a given gene is expressed at significantly higher levels in the B. rapa accession marked with an asterisk. Protein abbreviations: PDHC pyruvate dehydrogenase complex, ACCase acetyl-CoA carboxylase, MCMT malonyl-CoA:ACP malonyltransferase, ACP acyl carrier protein, KAS II 3-ketoacyl-ACP synthase II, KAR ketoacyl-ACP reductase, HAD hydroxyacyl-ACP dehydrase, ENR enoyl-ACP reductase, SAD stearoyl-acyl carrier protein desaturase, FATA/B fatty acyl-ACP thioesterase A/B, FAX1 plastid fatty acid export 1, LACS9 long-chain acyl-CoA synthetase 9, GPDH glycerol-3-phosphate dehydrogenase, GPAT9 glycerol-3-phosphate acyltransferase 9, LPAAT lysophosphatidic acid acyltransferase, PAP phosphatidic acid phosphatase, DGAT diacylglycerol acyltransferase; LPCAT lysophosphatidylcholine acyltransferase, FAD2/3 fatty acid desaturase 2/3, PLD phospholipase D, PDAT phospholipid: diacylglycerol acyltransferase, PDCT phosphatidylcholine: diacylglycerol cholinephosphotransferase, CPT CDP-choline: diacylglycerol cholinephosphotransferase, PLC phospholipase C, OBO oil body oleosin, CALO caleosin, SFAR seed fatty acid reducer
Paper: Deciphering the transcriptional regulatory networks that control size, color, and oil content in Brassica rapa seeds. Yue Niu, et al. Biotechnol Biofuels. 2020;13:90. PMC7236191, F7
Pathway figure: FA metabolism pathway genes regulating the OC
